Cntf (MGI:MGI:88439)
GO-CAM causal activity model. Organism: Mus musculus.

Annotated activities:
- Cntf acts causally upstream of or within muscle organ morphogenesis [genetic interaction: PMID 15716414]
- Cntf acts causally upstream of or within positive regulation of gene expression [sequence orthology: PMID 24129709]
- Cntf acts causally upstream of or within neuron development [genetic interaction: PMID 15716414]
- Cntf acts causally upstream of or within regulation of retinal cell programmed cell death [direct assay: PMID 11747369]
- Cntf acts causally upstream of or within positive regulation of cell population proliferation [genetic interaction: PMID 15051883]
- Cntf acts causally upstream of or within negative regulation of photoreceptor cell differentiation (occurs in retina) [direct assay: PMID 15207851]
- Cntf acts causally upstream of or within positive regulation of tyrosine phosphorylation of STAT protein [direct assay: PMID 15207851]
Other statements:
- Cntf (located in extracellular region) [direct assay: PMID 15207851]